PCDHA10
Organism: Homo sapiens
Identifier: Q9Y5I2
Protein name: Protocadherin alpha-10

Regulation collected from pathway and interaction resources:
- PCDHA10 (Protocadherin alpha-10) acts on PCDHA10 [CellChatDB; PMID 32694982, 35253643]
- Binding partners, no direction known: CRK [DOMINO, SPIKE; PMID 17474147]

Intercellular roles and location: adhesion, cell adhesion, cell surface, cell surface ligand, extracellular, intracellular, plasma membrane, plasma membrane transmembrane, receptor, secreted, transmembrane